Organism: Homo sapiens

Ligands in cell-cell communication lists:
- FLT4 (Vascular endothelial growth factor receptor 3): listed by Cellinker (via LIANA)
- PDCD1LG2 (Programmed cell death 1 ligand 2): listed by NicheNet v2

Receptor: CEACAM4
Protein name: Cell adhesion molecule CEACAM4